EVC2: pathway-derived functional interactions
Reactome functional interaction network. Organism: Homo sapiens.

EVC2 acts on [activation] GLI1, GLI2, GLI3, SUFU.
EVC2 is functionally linked, without direction, to [same complex, shared input] EFCAB7, IQCE, SMO.
EVC2 is functionally linked, without direction, to [same complex] EVC.